Relations of Homo sapiens SNORD45A in Comparative Toxicogenomics Database, through Pathway Commons

SNORD45A is affected by 17beta-estradiol [PMID 31614463]; bisphenol A [PMID 30903817]; cisplatin [PMID 27392435]; valproic acid [PMID 29154799]; versicolorin A [PMID 32106047].